Organism: Homo sapiens
Source: CollecTRI2
Regulator class: other regulator or complex
Content: signed links from curated resources and from text mining of abstracts (ExTRI2); counts in brackets are statements of an increase or a decrease

Repressed targets (3):
- GJA4 (gap junction protein alpha 4): GOA
- GJA5 (gap junction protein alpha 5): GOA
- VCAM1 (vascular cell adhesion molecule 1): GOA

Targets with no sign in the literature, given a negative sign by the database's default rules (1):
- KLF2 (KLF transcription factor 2): GOA

Regulator: APLNR (apelin receptor)
